TGFB1 signaling pathway plays multiple roles in amelogenesis
The role of the TGF-β1 signaling pathway in the process of amelogenesis. Xiaoxue Ma, et al. Front Physiol. 2025;16(NA). PMC12014465, F2

The TGF-β1 signaling pathway plays multiple roles in amelogenesis. The TGF-β1 regulates (A) proliferation, (B) differentiation and (C) apoptosis of ameloblasts. TGF-β1 also regulates in (D) enamel matrix (AMELX, AMBN and ENAM) synthesis and (E–H) mineralization (MMP20, KLK4, AMTN, endocytosis of ameloblasts and ion transporters)

Automatic matches of the figure's words to Homo sapiens gene names (unchecked): AMELX, AMBN, ENAM, MMP20, KLK4, AMTN
